Curated chemical-gene interactions, Comparative Toxicogenomics Database (part 10 of 15)
Organism: Homo sapiens

- the compound promotes the reaction [G3BP1 protein binds to RPF2 protein] (PMID 32406909)
- the compound promotes the reaction [G3BP1 protein binds to RPL10A mRNA] (PMID 32406909)
- the compound promotes the reaction [G3BP1 protein binds to RPL10 mRNA] (PMID 32406909)
- the compound promotes the reaction [G3BP1 protein binds to RPL10 protein] (PMID 32406909)
- the compound promotes the reaction [G3BP1 protein binds to RPL11 mRNA] (PMID 32406909)
- the compound promotes the reaction [G3BP1 protein binds to RPL11 protein] (PMID 32406909)
- the compound promotes the reaction [G3BP1 protein binds to RPL12 mRNA] (PMID 32406909)
- the compound promotes the reaction [G3BP1 protein binds to RPL12 protein] (PMID 32406909)
- the compound promotes the reaction [G3BP1 protein binds to RPL13AP5 mRNA] (PMID 32406909)
- the compound promotes the reaction [G3BP1 protein binds to RPL13 mRNA] (PMID 32406909)
- the compound promotes the reaction [G3BP1 protein binds to RPL14 mRNA] (PMID 32406909)
- the compound promotes the reaction [G3BP1 protein binds to RPL15 mRNA] (PMID 32406909)
- the compound promotes the reaction [G3BP1 protein binds to RPL17 mRNA] (PMID 32406909)
- the compound promotes the reaction [G3BP1 protein binds to RPL17 protein] (PMID 32406909)
- the compound promotes the reaction [G3BP1 protein binds to RPL18A mRNA] (PMID 32406909)
- the compound promotes the reaction [G3BP1 protein binds to RPL18 mRNA] (PMID 32406909)
- the compound promotes the reaction [G3BP1 protein binds to RPL18 protein] (PMID 32406909)
- the compound promotes the reaction [G3BP1 protein binds to RPL19 mRNA] (PMID 32406909)
- the compound promotes the reaction [G3BP1 protein binds to RPL22L1 mRNA] (PMID 32406909)
- the compound promotes the reaction [G3BP1 protein binds to RPL22 mRNA] (PMID 32406909)
- the compound promotes the reaction [G3BP1 protein binds to RPL23A mRNA] (PMID 32406909)
- the compound promotes the reaction [G3BP1 protein binds to RPL23A protein] (PMID 32406909)
- the compound promotes the reaction [G3BP1 protein binds to RPL23 mRNA] (PMID 32406909)
- the compound promotes the reaction [G3BP1 protein binds to RPL23 protein] (PMID 32406909)
- the compound promotes the reaction [G3BP1 protein binds to RPL24 mRNA] (PMID 32406909)
- the compound promotes the reaction [G3BP1 protein binds to RPL26L1 mRNA] (PMID 32406909)
- the compound promotes the reaction [G3BP1 protein binds to RPL26 mRNA] (PMID 32406909)
- the compound promotes the reaction [G3BP1 protein binds to RPL27A mRNA] (PMID 32406909)
- the compound promotes the reaction [G3BP1 protein binds to RPL27 mRNA] (PMID 32406909)
- the compound promotes the reaction [G3BP1 protein binds to RPL28 protein] (PMID 32406909)
- the compound promotes the reaction [G3BP1 protein binds to RPL29 mRNA] (PMID 32406909)
- the compound promotes the reaction [G3BP1 protein binds to RPL29 protein] (PMID 32406909)
- the compound promotes the reaction [G3BP1 protein binds to RPL30 mRNA] (PMID 32406909)
- the compound promotes the reaction [G3BP1 protein binds to RPL31 mRNA] (PMID 32406909)
- the compound promotes the reaction [G3BP1 protein binds to RPL31 protein] (PMID 32406909)
- the compound promotes the reaction [G3BP1 protein binds to RPL32 mRNA] (PMID 32406909)
- the compound promotes the reaction [G3BP1 protein binds to RPL34 mRNA] (PMID 32406909)
- the compound promotes the reaction [G3BP1 protein binds to RPL34 protein] (PMID 32406909)
- the compound promotes the reaction [G3BP1 protein binds to RPL35A mRNA] (PMID 32406909)
- the compound promotes the reaction [G3BP1 protein binds to RPL35 mRNA] (PMID 32406909)
- the compound promotes the reaction [G3BP1 protein binds to RPL36AL mRNA] (PMID 32406909)
- the compound promotes the reaction [G3BP1 protein binds to RPL36AL protein] (PMID 32406909)
- the compound promotes the reaction [G3BP1 protein binds to RPL36A mRNA] (PMID 32406909)
- the compound promotes the reaction [G3BP1 protein binds to RPL36 mRNA] (PMID 32406909)
- the compound promotes the reaction [G3BP1 protein binds to RPL37A mRNA] (PMID 32406909)
- the compound promotes the reaction [G3BP1 protein binds to RPL37 mRNA] (PMID 32406909)
- the compound promotes the reaction [G3BP1 protein binds to RPL37 protein] (PMID 32406909)
- the compound promotes the reaction [G3BP1 protein binds to RPL38 mRNA] (PMID 32406909)
- the compound promotes the reaction [G3BP1 protein binds to RPL39L mRNA] (PMID 32406909)
- the compound promotes the reaction [G3BP1 protein binds to RPL39 mRNA] (PMID 32406909)
- the compound promotes the reaction [G3BP1 protein binds to RPL39 protein] (PMID 32406909)
- the compound promotes the reaction [G3BP1 protein binds to RPL41 mRNA] (PMID 32406909)
- the compound promotes the reaction [G3BP1 protein binds to RPL4 mRNA] (PMID 32406909)
- the compound promotes the reaction [G3BP1 protein binds to RPL5 mRNA] (PMID 32406909)
- the compound promotes the reaction [G3BP1 protein binds to RPL6 mRNA] (PMID 32406909)
- the compound promotes the reaction [G3BP1 protein binds to RPL7A mRNA] (PMID 32406909)
- the compound promotes the reaction [G3BP1 protein binds to RPL7 mRNA] (PMID 32406909)
- the compound promotes the reaction [G3BP1 protein binds to RPL8 mRNA] (PMID 32406909)
- the compound promotes the reaction [G3BP1 protein binds to RPLP0 mRNA] (PMID 32406909)
- the compound promotes the reaction [G3BP1 protein binds to RPLP1 mRNA] (PMID 32406909)
- the compound promotes the reaction [G3BP1 protein binds to RPLP1 protein] (PMID 32406909)
- the compound promotes the reaction [G3BP1 protein binds to RPLP2 mRNA] (PMID 32406909)
- the compound promotes the reaction [G3BP1 protein binds to RPPH1 mRNA] (PMID 32406909)
- the compound promotes the reaction [G3BP1 protein binds to RPS10 mRNA] (PMID 32406909)
- the compound promotes the reaction [G3BP1 protein binds to RPS10 protein] (PMID 32406909)
- the compound promotes the reaction [G3BP1 protein binds to RPS11 mRNA] (PMID 32406909)
- the compound promotes the reaction [G3BP1 protein binds to RPS12 mRNA] (PMID 32406909)
- the compound promotes the reaction [G3BP1 protein binds to RPS13 mRNA] (PMID 32406909)
- the compound promotes the reaction [G3BP1 protein binds to RPS14 mRNA] (PMID 32406909)
- the compound promotes the reaction [G3BP1 protein binds to RPS15A mRNA] (PMID 32406909)
- the compound promotes the reaction [G3BP1 protein binds to RPS15 mRNA] (PMID 32406909)
- the compound promotes the reaction [G3BP1 protein binds to RPS16 mRNA] (PMID 32406909)
- the compound promotes the reaction [G3BP1 protein binds to RPS18 mRNA] (PMID 32406909)
- the compound promotes the reaction [G3BP1 protein binds to RPS19BP1 mRNA] (PMID 32406909)
- the compound promotes the reaction [G3BP1 protein binds to RPS19 mRNA] (PMID 32406909)
- the compound promotes the reaction [G3BP1 protein binds to RPS20 mRNA] (PMID 32406909)
- the compound promotes the reaction [G3BP1 protein binds to RPS20 protein] (PMID 32406909)
- the compound promotes the reaction [G3BP1 protein binds to RPS21 mRNA] (PMID 32406909)
- the compound promotes the reaction [G3BP1 protein binds to RPS23 mRNA] (PMID 32406909)
- the compound promotes the reaction [G3BP1 protein binds to RPS24 mRNA] (PMID 32406909)
- the compound promotes the reaction [G3BP1 protein binds to RPS24 protein] (PMID 32406909)
- the compound promotes the reaction [G3BP1 protein binds to RPS25 mRNA] (PMID 32406909)
- the compound promotes the reaction [G3BP1 protein binds to RPS26 mRNA] (PMID 32406909)
- the compound promotes the reaction [G3BP1 protein binds to RPS27A mRNA] (PMID 32406909)
- the compound promotes the reaction [G3BP1 protein binds to RPS27A protein] (PMID 32406909)
- the compound promotes the reaction [G3BP1 protein binds to RPS27L mRNA] (PMID 32406909)
- the compound promotes the reaction [G3BP1 protein binds to RPS27 mRNA] (PMID 32406909)
- the compound promotes the reaction [G3BP1 protein binds to RPS28 mRNA] (PMID 32406909)
- the compound promotes the reaction [G3BP1 protein binds to RPS29 mRNA] (PMID 32406909)
- the compound promotes the reaction [G3BP1 protein binds to RPS2 mRNA] (PMID 32406909)
- the compound promotes the reaction [G3BP1 protein binds to RPS3A mRNA] (PMID 32406909)
- the compound promotes the reaction [G3BP1 protein binds to RPS3 mRNA] (PMID 32406909)
- the compound promotes the reaction [G3BP1 protein binds to RPS4X mRNA] (PMID 32406909)
- the compound promotes the reaction [G3BP1 protein binds to RPS4X protein] (PMID 32406909)
- the compound promotes the reaction [G3BP1 protein binds to RPS5 mRNA] (PMID 32406909)
- the compound promotes the reaction [G3BP1 protein binds to RPS6 mRNA] (PMID 32406909)
- the compound promotes the reaction [G3BP1 protein binds to RPS7 mRNA] (PMID 32406909)
- the compound promotes the reaction [G3BP1 protein binds to RPS8 mRNA] (PMID 32406909)
- the compound promotes the reaction [G3BP1 protein binds to RPS9 mRNA] (PMID 32406909)
- the compound promotes the reaction [G3BP1 protein binds to RPSA2 mRNA] (PMID 32406909)
- the compound promotes the reaction [G3BP1 protein binds to RPSA mRNA] (PMID 32406909)
- the compound promotes the reaction [G3BP1 protein binds to RRAS2 mRNA] (PMID 32406909)
- the compound promotes the reaction [G3BP1 protein binds to RRBP1 protein] (PMID 32406909)
- the compound promotes the reaction [G3BP1 protein binds to RRM1 mRNA] (PMID 32406909)
- the compound promotes the reaction [G3BP1 protein binds to RRP15 mRNA] (PMID 32406909)
- the compound promotes the reaction [G3BP1 protein binds to RSL24D1 mRNA] (PMID 32406909)
- the compound promotes the reaction [G3BP1 protein binds to RTCB mRNA] (PMID 32406909)
- the compound promotes the reaction [G3BP1 protein binds to RTF2 mRNA] (PMID 32406909)
- the compound promotes the reaction [G3BP1 protein binds to RTN3 mRNA] (PMID 32406909)
- the compound promotes the reaction [G3BP1 protein binds to RTN4IP1 mRNA] (PMID 32406909)
- the compound promotes the reaction [G3BP1 protein binds to RTP4 mRNA] (PMID 32406909)
- the compound promotes the reaction [G3BP1 protein binds to RTRAF mRNA] (PMID 32406909)
- the compound promotes the reaction [G3BP1 protein binds to RUVBL1 mRNA] (PMID 32406909)
- the compound promotes the reaction [G3BP1 protein binds to RWDD2B mRNA] (PMID 32406909)
- the compound promotes the reaction [G3BP1 protein binds to S100A10 protein] (PMID 32406909)
- the compound promotes the reaction [G3BP1 protein binds to S100A11 mRNA] (PMID 32406909)
- the compound promotes the reaction [G3BP1 protein binds to S100A6 protein] (PMID 32406909)
- the compound promotes the reaction [G3BP1 protein binds to S100P mRNA] (PMID 32406909)
- the compound promotes the reaction [G3BP1 protein binds to SAC3D1 mRNA] (PMID 32406909)
- the compound promotes the reaction [G3BP1 protein binds to SAP18 mRNA] (PMID 32406909)
- the compound promotes the reaction [G3BP1 protein binds to SAP30 mRNA] (PMID 32406909)
- the compound promotes the reaction [G3BP1 protein binds to SAR1A mRNA] (PMID 32406909)
- the compound promotes the reaction [G3BP1 protein binds to SAR1A protein] (PMID 32406909)
- the compound promotes the reaction [G3BP1 protein binds to SART3 protein] (PMID 32406909)
- the compound promotes the reaction [G3BP1 protein binds to SBDSP1 mRNA] (PMID 32406909)
- the compound promotes the reaction [G3BP1 protein binds to SCAND1 mRNA] (PMID 32406909)
- the compound promotes the reaction [G3BP1 protein binds to SCYL1 protein] (PMID 32406909)
- the compound promotes the reaction [G3BP1 protein binds to SDCBP mRNA] (PMID 32406909)
- the compound promotes the reaction [G3BP1 protein binds to SDF2L1 mRNA] (PMID 32406909)
- the compound promotes the reaction [G3BP1 protein binds to SDHAF3 mRNA] (PMID 32406909)
- the compound promotes the reaction [G3BP1 protein binds to SDHD mRNA] (PMID 32406909)
- the compound promotes the reaction [G3BP1 protein binds to SEC11A mRNA] (PMID 32406909)
- the compound promotes the reaction [G3BP1 protein binds to SEC13 mRNA] (PMID 32406909)
- the compound promotes the reaction [G3BP1 protein binds to SEC23B protein] (PMID 32406909)
- the compound promotes the reaction [G3BP1 protein binds to SEC31A protein] (PMID 32406909)
- the compound promotes the reaction [G3BP1 protein binds to SEC61G mRNA] (PMID 32406909)
- the compound promotes the reaction [G3BP1 protein binds to SEC62 mRNA] (PMID 32406909)
- the compound promotes the reaction [G3BP1 protein binds to SELENOF mRNA] (PMID 32406909)
- the compound promotes the reaction [G3BP1 protein binds to SELENOK mRNA] (PMID 32406909)
- the compound promotes the reaction [G3BP1 protein binds to SERBP1 protein] (PMID 32406909)
- the compound promotes the reaction [G3BP1 protein binds to SERTAD1 mRNA] (PMID 32406909)
- the compound promotes the reaction [G3BP1 protein binds to SERTAD3 mRNA] (PMID 32406909)
- the compound promotes the reaction [G3BP1 protein binds to SF3B5 mRNA] (PMID 32406909)
- the compound promotes the reaction [G3BP1 protein binds to SF3B6 mRNA] (PMID 32406909)
- the compound promotes the reaction [G3BP1 protein binds to SFXN1 protein] (PMID 32406909)
- the compound promotes the reaction [G3BP1 protein binds to SH3BGRL3 protein] (PMID 32406909)
- the compound promotes the reaction [G3BP1 protein binds to SH3GL3 mRNA] (PMID 32406909)
- the compound promotes the reaction [G3BP1 protein binds to SHMT2 mRNA] (PMID 32406909)
- the compound promotes the reaction [G3BP1 protein binds to SIGMAR1 mRNA] (PMID 32406909)
- the compound promotes the reaction [G3BP1 protein binds to SIVA1 mRNA] (PMID 32406909)
- the compound promotes the reaction [G3BP1 protein binds to SIX1 mRNA] (PMID 32406909)
- the compound promotes the reaction [G3BP1 protein binds to SKA1 mRNA] (PMID 32406909)
- the compound promotes the reaction [G3BP1 protein binds to SKA2 mRNA] (PMID 32406909)
- the compound promotes the reaction [G3BP1 protein binds to SKP1 mRNA] (PMID 32406909)
- the compound promotes the reaction [G3BP1 protein binds to SLC25A17 mRNA] (PMID 32406909)
- the compound promotes the reaction [G3BP1 protein binds to SLC25A3 mRNA] (PMID 32406909)
- the compound promotes the reaction [G3BP1 protein binds to SLC25A4 protein] (PMID 32406909)
- the compound promotes the reaction [G3BP1 protein binds to SLC25A5 mRNA] (PMID 32406909)
- the compound promotes the reaction [G3BP1 protein binds to SLC30A1 mRNA] (PMID 32406909)
- the compound promotes the reaction [G3BP1 protein binds to SLC30A6 mRNA] (PMID 32406909)
- the compound promotes the reaction [G3BP1 protein binds to SLC35A5 mRNA] (PMID 32406909)
- the compound promotes the reaction [G3BP1 protein binds to SLC39A11 mRNA] (PMID 32406909)
- the compound promotes the reaction [G3BP1 protein binds to SLIRP mRNA] (PMID 32406909)
- the compound promotes the reaction [G3BP1 protein binds to SMARCC2 protein] (PMID 32406909)
- the compound promotes the reaction [G3BP1 protein binds to SMDT1 mRNA] (PMID 32406909)
- the compound promotes the reaction [G3BP1 protein binds to SMIM12 mRNA] (PMID 32406909)
- the compound promotes the reaction [G3BP1 protein binds to SMIM15 mRNA] (PMID 32406909)
- the compound promotes the reaction [G3BP1 protein binds to SMIM22 mRNA] (PMID 32406909)
- the compound promotes the reaction [G3BP1 protein binds to SMIM26 mRNA] (PMID 32406909)
- the compound promotes the reaction [G3BP1 protein binds to SMIM30 mRNA] (PMID 32406909)
- the compound promotes the reaction [G3BP1 protein binds to SMIM7 mRNA] (PMID 32406909)
- the compound promotes the reaction [G3BP1 protein binds to SNAI1 mRNA] (PMID 32406909)
- the compound promotes the reaction [G3BP1 protein binds to SNCB mRNA] (PMID 32406909)
- the compound promotes the reaction [G3BP1 protein binds to SNF8 mRNA] (PMID 32406909)
- the compound promotes the reaction [G3BP1 protein binds to SNHG12 mRNA] (PMID 32406909)
- the compound promotes the reaction [G3BP1 protein binds to SNHG17 mRNA] (PMID 32406909)
- the compound promotes the reaction [G3BP1 protein binds to SNHG1 mRNA] (PMID 32406909)
- the compound promotes the reaction [G3BP1 protein binds to SNHG29 mRNA] (PMID 32406909)
- the compound promotes the reaction [G3BP1 protein binds to SNHG32 mRNA] (PMID 32406909)
- the compound promotes the reaction [G3BP1 protein binds to SNHG5 mRNA] (PMID 32406909)
- the compound promotes the reaction [G3BP1 protein binds to SNHG6 mRNA] (PMID 32406909)
- the compound promotes the reaction [G3BP1 protein binds to SNHG8 mRNA] (PMID 32406909)
- the compound promotes the reaction [G3BP1 protein binds to SNRNP48 mRNA] (PMID 32406909)
- the compound promotes the reaction [G3BP1 protein binds to SNRPA1 mRNA] (PMID 32406909)
- the compound promotes the reaction [G3BP1 protein binds to SNRPA mRNA] (PMID 32406909)
- the compound promotes the reaction [G3BP1 protein binds to SNRPB2 mRNA] (PMID 32406909)
- the compound promotes the reaction [G3BP1 protein binds to SNRPC mRNA] (PMID 32406909)
- the compound promotes the reaction [G3BP1 protein binds to SNRPD1 mRNA] (PMID 32406909)
- the compound promotes the reaction [G3BP1 protein binds to SNRPD2 mRNA] (PMID 32406909)
- the compound promotes the reaction [G3BP1 protein binds to SNRPE mRNA] (PMID 32406909)
- the compound promotes the reaction [G3BP1 protein binds to SNRPF mRNA] (PMID 32406909)
- the compound promotes the reaction [G3BP1 protein binds to SNRPG mRNA] (PMID 32406909)
- the compound promotes the reaction [G3BP1 protein binds to SNU13 mRNA] (PMID 32406909)
- the compound promotes the reaction [G3BP1 protein binds to SNU13 protein] (PMID 32406909)
- the compound promotes the reaction [G3BP1 protein binds to SNX24 mRNA] (PMID 32406909)
- the compound promotes the reaction [G3BP1 protein binds to SNX2 mRNA] (PMID 32406909)
- the compound promotes the reaction [G3BP1 protein binds to SNX3 mRNA] (PMID 32406909)
- the compound promotes the reaction [G3BP1 protein binds to SNX7 mRNA] (PMID 32406909)
- the compound promotes the reaction [G3BP1 protein binds to SOD1 mRNA] (PMID 32406909)
- the compound promotes the reaction [G3BP1 protein binds to SOD2 mRNA] (PMID 32406909)
- the compound promotes the reaction [G3BP1 protein binds to SPAG4 mRNA] (PMID 32406909)
- the compound promotes the reaction [G3BP1 protein binds to SPC25 mRNA] (PMID 32406909)
- the compound promotes the reaction [G3BP1 protein binds to SPIN3 mRNA] (PMID 32406909)
- the compound promotes the reaction [G3BP1 protein binds to SPMIP4 mRNA] (PMID 32406909)
- the compound promotes the reaction [G3BP1 protein binds to SPOP mRNA] (PMID 32406909)
- the compound promotes the reaction [G3BP1 protein binds to SPR mRNA] (PMID 32406909)
- the compound promotes the reaction [G3BP1 protein binds to SPTAN1 protein] (PMID 32406909)
- the compound promotes the reaction [G3BP1 protein binds to SQOR mRNA] (PMID 32406909)
- the compound promotes the reaction [G3BP1 protein binds to SRGN mRNA] (PMID 32406909)
- the compound promotes the reaction [G3BP1 protein binds to SRI mRNA] (PMID 32406909)
- the compound promotes the reaction [G3BP1 protein binds to SRP14 mRNA] (PMID 32406909)
- the compound promotes the reaction [G3BP1 protein binds to SRP9 mRNA] (PMID 32406909)
- the compound promotes the reaction [G3BP1 protein binds to SRSF3 mRNA] (PMID 32406909)
- the compound promotes the reaction [G3BP1 protein binds to SRSF9 protein] (PMID 32406909)
- the compound promotes the reaction [G3BP1 protein binds to SRXN1 mRNA] (PMID 32406909)
- the compound promotes the reaction [G3BP1 protein binds to SSBP1 mRNA] (PMID 32406909)
- the compound promotes the reaction [G3BP1 protein binds to SSBP1 protein] (PMID 32406909)
- the compound promotes the reaction [G3BP1 protein binds to SSR3 mRNA] (PMID 32406909)
- the compound promotes the reaction [G3BP1 protein binds to SSR4 protein] (PMID 32406909)
- the compound promotes the reaction [G3BP1 protein binds to ST3GAL3 mRNA] (PMID 32406909)
- the compound promotes the reaction [G3BP1 protein binds to ST8SIA4 mRNA] (PMID 32406909)
- the compound promotes the reaction [G3BP1 protein binds to STAMBP mRNA] (PMID 32406909)
- the compound promotes the reaction [G3BP1 protein binds to STARD3NL mRNA] (PMID 32406909)
- the compound promotes the reaction [G3BP1 protein binds to STK3 mRNA] (PMID 32406909)
- the compound promotes the reaction [G3BP1 protein binds to STMN1 mRNA] (PMID 32406909)
- the compound promotes the reaction [G3BP1 protein binds to STOML2 mRNA] (PMID 32406909)
- the compound promotes the reaction [G3BP1 protein binds to STS mRNA] (PMID 32406909)
- the compound promotes the reaction [G3BP1 protein binds to STT3A mRNA] (PMID 32406909)
- the compound promotes the reaction [G3BP1 protein binds to STYXL1 mRNA] (PMID 32406909)
- the compound promotes the reaction [G3BP1 protein binds to SUB1 mRNA] (PMID 32406909)
- the compound promotes the reaction [G3BP1 protein binds to SUCLG1 mRNA] (PMID 32406909)
- the compound promotes the reaction [G3BP1 protein binds to SUGT1 mRNA] (PMID 32406909)
- the compound promotes the reaction [G3BP1 protein binds to SUMF2 mRNA] (PMID 32406909)
- the compound promotes the reaction [G3BP1 protein binds to SUMO1 mRNA] (PMID 32406909)
- the compound promotes the reaction [G3BP1 protein binds to SUMO2 protein] (PMID 32406909)
- the compound promotes the reaction [G3BP1 protein binds to SUPT4H1 mRNA] (PMID 32406909)
- the compound promotes the reaction [G3BP1 protein binds to SURF2 mRNA] (PMID 32406909)
- the compound promotes the reaction [G3BP1 protein binds to SWI5 mRNA] (PMID 32406909)
- the compound promotes the reaction [G3BP1 protein binds to SYAP1 mRNA] (PMID 32406909)
- the compound promotes the reaction [G3BP1 protein binds to TAF1A mRNA] (PMID 32406909)
- the compound promotes the reaction [G3BP1 protein binds to TAF9B mRNA] (PMID 32406909)
- the compound promotes the reaction [G3BP1 protein binds to TAGLN2 protein] (PMID 32406909)
- the compound promotes the reaction [G3BP1 protein binds to TALDO1 mRNA] (PMID 32406909)
- the compound promotes the reaction [G3BP1 protein binds to TASP1 mRNA] (PMID 32406909)
- the compound promotes the reaction [G3BP1 protein binds to TATDN1 mRNA] (PMID 32406909)
- the compound promotes the reaction [G3BP1 protein binds to TATDN3 mRNA] (PMID 32406909)
- the compound promotes the reaction [G3BP1 protein binds to TBCA mRNA] (PMID 32406909)
- the compound promotes the reaction [G3BP1 protein binds to TBCB mRNA] (PMID 32406909)
- the compound promotes the reaction [G3BP1 protein binds to TBCE mRNA] (PMID 32406909)
- the compound promotes the reaction [G3BP1 protein binds to TBPL1 mRNA] (PMID 32406909)
- the compound promotes the reaction [G3BP1 protein binds to TCEA1 mRNA] (PMID 32406909)
- the compound promotes the reaction [G3BP1 protein binds to TEAD4 mRNA] (PMID 32406909)
- the compound promotes the reaction [G3BP1 protein binds to TGIF1 mRNA] (PMID 32406909)
- the compound promotes the reaction [G3BP1 protein binds to THNSL1 mRNA] (PMID 32406909)
- the compound promotes the reaction [G3BP1 protein binds to THOC3 mRNA] (PMID 32406909)
- the compound promotes the reaction [G3BP1 protein binds to THOC7 mRNA] (PMID 32406909)
- the compound promotes the reaction [G3BP1 protein binds to THUMPD2 mRNA] (PMID 32406909)
- the compound promotes the reaction [G3BP1 protein binds to TIA1 protein] (PMID 32406909)
- the compound promotes the reaction [G3BP1 protein binds to TIGAR mRNA] (PMID 32406909)
- the compound promotes the reaction [G3BP1 protein binds to TIMM21 mRNA] (PMID 32406909)
- the compound promotes the reaction [G3BP1 protein binds to TIMMDC1 mRNA] (PMID 32406909)
- the compound promotes the reaction [G3BP1 protein binds to TIPIN mRNA] (PMID 32406909)
- the compound promotes the reaction [G3BP1 protein binds to TIPRL mRNA] (PMID 32406909)
- the compound promotes the reaction [G3BP1 protein binds to TMA16 mRNA] (PMID 32406909)
- the compound promotes the reaction [G3BP1 protein binds to TMA7 mRNA] (PMID 32406909)
- the compound promotes the reaction [G3BP1 protein binds to TMBIM4 mRNA] (PMID 32406909)
- the compound promotes the reaction [G3BP1 protein binds to TMED2 mRNA] (PMID 32406909)
- the compound promotes the reaction [G3BP1 protein binds to TMEM106C mRNA] (PMID 32406909)
- the compound promotes the reaction [G3BP1 protein binds to TMEM116 mRNA] (PMID 32406909)
- the compound promotes the reaction [G3BP1 protein binds to TMEM119 mRNA] (PMID 32406909)
- the compound promotes the reaction [G3BP1 protein binds to TMEM126B mRNA] (PMID 32406909)
- the compound promotes the reaction [G3BP1 protein binds to TMEM144 mRNA] (PMID 32406909)
- the compound promotes the reaction [G3BP1 protein binds to TMEM147 mRNA] (PMID 32406909)
- the compound promotes the reaction [G3BP1 protein binds to TMEM14A mRNA] (PMID 32406909)
- the compound promotes the reaction [G3BP1 protein binds to TMEM14C mRNA] (PMID 32406909)
- the compound promotes the reaction [G3BP1 protein binds to TMEM161A mRNA] (PMID 32406909)
- the compound promotes the reaction [G3BP1 protein binds to TMEM187 mRNA] (PMID 32406909)
- the compound promotes the reaction [G3BP1 protein binds to TMEM18 mRNA] (PMID 32406909)
- the compound promotes the reaction [G3BP1 protein binds to TMEM208 mRNA] (PMID 32406909)
- the compound promotes the reaction [G3BP1 protein binds to TMEM216 mRNA] (PMID 32406909)
- the compound promotes the reaction [G3BP1 protein binds to TMEM218 mRNA] (PMID 32406909)
- the compound promotes the reaction [G3BP1 protein binds to TMEM219 mRNA] (PMID 32406909)
- the compound promotes the reaction [G3BP1 protein binds to TMEM256 mRNA] (PMID 32406909)
- the compound promotes the reaction [G3BP1 protein binds to TMEM258 mRNA] (PMID 32406909)
- the compound promotes the reaction [G3BP1 protein binds to TMEM39B mRNA] (PMID 32406909)
- the compound promotes the reaction [G3BP1 protein binds to TMEM70 mRNA] (PMID 32406909)
- the compound promotes the reaction [G3BP1 protein binds to TMSB10 mRNA] (PMID 32406909)
- the compound promotes the reaction [G3BP1 protein binds to TNFAIP8L1 mRNA] (PMID 32406909)
- the compound promotes the reaction [G3BP1 protein binds to TNFSF10 mRNA] (PMID 32406909)
- the compound promotes the reaction [G3BP1 protein binds to TOMM22 mRNA] (PMID 32406909)
- the compound promotes the reaction [G3BP1 protein binds to TOMM5 mRNA] (PMID 32406909)
- the compound promotes the reaction [G3BP1 protein binds to TOMM6 mRNA] (PMID 32406909)
- the compound promotes the reaction [G3BP1 protein binds to TOMM7 mRNA] (PMID 32406909)
- the compound promotes the reaction [G3BP1 protein binds to TPD52 mRNA] (PMID 32406909)
- the compound promotes the reaction [G3BP1 protein binds to TPI1 mRNA] (PMID 32406909)
- the compound promotes the reaction [G3BP1 protein binds to TPM3 mRNA] (PMID 32406909)
- the compound promotes the reaction [G3BP1 protein binds to TPRKB mRNA] (PMID 32406909)
- the compound promotes the reaction [G3BP1 protein binds to TPT1 mRNA] (PMID 32406909)
- the compound promotes the reaction [G3BP1 protein binds to TRAPPC2L mRNA] (PMID 32406909)
- the compound promotes the reaction [G3BP1 protein binds to TRAPPC5 mRNA] (PMID 32406909)
- the compound promotes the reaction [G3BP1 protein binds to TRMT112 mRNA] (PMID 32406909)
- the compound promotes the reaction [G3BP1 protein binds to TSG101 protein] (PMID 32406909)
- the compound promotes the reaction [G3BP1 protein binds to TSPO mRNA] (PMID 32406909)
- the compound promotes the reaction [G3BP1 protein binds to TSR2 mRNA] (PMID 32406909)
- the compound promotes the reaction [G3BP1 protein binds to TTC1 mRNA] (PMID 32406909)
- the compound promotes the reaction [G3BP1 protein binds to TUBA1B mRNA] (PMID 32406909)
- the compound promotes the reaction [G3BP1 protein binds to TUBA1C mRNA] (PMID 32406909)
- the compound promotes the reaction [G3BP1 protein binds to TUBA3C mRNA] (PMID 32406909)
- the compound promotes the reaction [G3BP1 protein binds to TUBB4A protein] (PMID 32406909)
- the compound promotes the reaction [G3BP1 protein binds to TUBB4B protein] (PMID 32406909)
- the compound promotes the reaction [G3BP1 protein binds to TUBB mRNA] (PMID 32406909)
- the compound promotes the reaction [G3BP1 protein binds to TUSC2 mRNA] (PMID 32406909)
- the compound promotes the reaction [G3BP1 protein binds to TXNDC9 mRNA] (PMID 32406909)
- the compound promotes the reaction [G3BP1 protein binds to TXNL4A mRNA] (PMID 32406909)
- the compound promotes the reaction [G3BP1 protein binds to TXN mRNA] (PMID 32406909)
- the compound promotes the reaction [G3BP1 protein binds to TYSND1 mRNA] (PMID 32406909)
- the compound promotes the reaction [G3BP1 protein binds to UBA52 mRNA] (PMID 32406909)
- the compound promotes the reaction [G3BP1 protein binds to UBALD2 mRNA] (PMID 32406909)
- the compound promotes the reaction [G3BP1 protein binds to UBAP2L protein] (PMID 32406909)
- the compound promotes the reaction [G3BP1 protein binds to UBB mRNA] (PMID 32406909)
- the compound promotes the reaction [G3BP1 protein binds to UBE2B mRNA] (PMID 32406909)
- the compound promotes the reaction [G3BP1 protein binds to UBE2C mRNA] (PMID 32406909)
- the compound promotes the reaction [G3BP1 protein binds to UBE2D2 mRNA] (PMID 32406909)
- the compound promotes the reaction [G3BP1 protein binds to UBE2E1 mRNA] (PMID 32406909)
- the compound promotes the reaction [G3BP1 protein binds to UBE2E2 mRNA] (PMID 32406909)
- the compound promotes the reaction [G3BP1 protein binds to UBE2E3 mRNA] (PMID 32406909)
- the compound promotes the reaction [G3BP1 protein binds to UBE2N mRNA] (PMID 32406909)
- the compound promotes the reaction [G3BP1 protein binds to UBE2S mRNA] (PMID 32406909)
- the compound promotes the reaction [G3BP1 protein binds to UBE2V2 mRNA] (PMID 32406909)
- the compound promotes the reaction [G3BP1 protein binds to UBL5 mRNA] (PMID 32406909)
- the compound promotes the reaction [G3BP1 protein binds to UBXN1 mRNA] (PMID 32406909)
- the compound promotes the reaction [G3BP1 protein binds to UBXN2A mRNA] (PMID 32406909)
- the compound promotes the reaction [G3BP1 protein binds to UFC1 mRNA] (PMID 32406909)
- the compound promotes the reaction [G3BP1 protein binds to UGP2 mRNA] (PMID 32406909)

Compound: arsenite (MeSH C015001)
